Regulon: CRZ1 regulon
Species: Candida glabrata CBS138
Database: YEASTRACT+
Systematic name: CAGL0M06831g
Targets: 702 genes: 1 with DNA binding evidence, 702 with expression evidence, 1 with both
Sign: positive means that the factor raises the gene's expression

RT-PCR - wt vs mutant promoter sequence (direct evidence; PMID 21501380). Strain CBS138. Condition: Heat stress. Genes positively regulated (1):
YPS1

RT-PCR - wt vs mutant promoter sequence (direct evidence; PMID 21501380). Strain CBS138. Condition: Control. Genes positively regulated (1):
YPS1

Microarray WT vs TF mutant (indirect evidence; PMID 22690377). Strain CBS138. Condition: YPD growth, 37.C. Genes positively regulated (13):
CAGL0C00319g, CAGL0H00418g, CAGL0H02563g, CAGL0H06721g, CAGL0K11946g, CAGL0L08712g, CAGL0M03795g, CAGL0M06347g, CAGL0M07612g, GRE2(B), PIR1, YPS5, CAGL0D00110g

RT-PCR - wt vs TF mutant (indirect evidence; PMID 22690377). Strain CBS138. Condition: YPD growth, 37.C. Genes positively regulated (1):
YPS5

Microarray analysis - WT vs TF Deletion (indirect evidence; PMID 22690377). Strain CBS138. Condition: Strains were grown overnight at 24°C in YPD. Genes positively regulated (388):
ACP1, AP5, APQ12, ARO8, BAR1, CAGL0A00231g, CAGL0A00253g, CAGL0A00385g, CAGL0A00539g, CAGL0A00561g, CAGL0A00913g, CAGL0A00935g, CAGL0A01023g, CAGL0A01694g, CAGL0A01914g, CAGL0A02112g, CAGL0A03256g, SMF3, CAGL0A03828g, CAGL0A04081g, CAGL0A04499g, CAGL0B00396g, CAGL0B00528g, CAGL0B00836g, CAGL0B00924g,
CAGL0B01595g, CAGL0B01859g, CAGL0B02035g, CAGL0B02255g, CAGL0B02519g, CAGL0B03465g, CAGL0B03531g, CAGL0B03619g, CAGL0B04895g, IDP2, CAGL0C00968g, CAGL0C01309g, CAGL0C01727g, CAGL0C02937g, CAGL0C02959g, CAGL0C03828g, CAGL0C04873g, CAGL0C04939g, CAGL0C05533g, CAGL0C05555g, CAGL0C05577g, CAGL0D00594g, CAGL0D01342g, CAGL0D01474g, CAGL0D01716g,
CAGL0D03036g, CAGL0D03278g, CAGL0D03916g, CAGL0D04488g, CAGL0D05016g, CAGL0D05324g, CAGL0E00539g, CAGL0E00803g, CAGL0E00847g, KGD2, CAGL0E01485g, YGK3, CAGL0E02079g, CAGL0E02189g, CAGL0E03960g, CAGL0E04158g, CAGL0E04752g, CAGL0E04928g, CAGL0E06160g, CAGL0E06204g, CAGL0E06468g, CAGL0F00473g, CAGL0F00671g, SPT8, CAGL0F02101g,
CAGL0F02255g, CAGL0F02673g, CAGL0F02805g, CAGL0F03025g, CAGL0F04323g, CAGL0F04389g, CAGL0F04741g, CAGL0F04829g, CAGL0F04851g, CAGL0F04939g, CAGL0F05269g, CAGL0F05467g, CAGL0F05621g, CAGL0F05819g, CAGL0F06061g, CAGL0F06369g, CAGL0F06501g, CAGL0F06567g, CAGL0F06897g, CAGL0F07095g, CAGL0F07337g, CAGL0F07711g, CAGL0F07931g, CAGL0F07997g, CAGL0F08195g,
TOG1, CAGL0G00550g, CAGL0G01100g, CAGL0G01188g, CAGL0G01430g, CAGL0G01782g, CAGL0G01826g, CAGL0G01881g, CAGL0G02211g, CAGL0G02541g, CAGL0G02563g, CAGL0G03905g, CAGL0G04081g, CAGL0G04169g, CAGL0G04719g, CAGL0G05203g, CAGL0G05489g, CAGL0G05654g, CAGL0G05896g, CAGL0G06292g, CAGL0G06402g, ORI1, CAGL0G06820g, CAGL0G06974g, CAGL0G07175g,
CAGL0G07271g, CAGL0G07469g, CAGL0G07557g, CAGL0G07601g, CAGL0G08195g, CAGL0G08602g, CAGL0G08668g, CAGL0G08954g, CAGL0G09152g, CAGL0G09955g, CAGL0G09999g, CAGL0H00352g, CAGL0H03069g, CAGL0H03817g, CIT1, CAGL0H04543g, CAGL0H04851g, CAGL0H05049g, CAGL0H05137g, CAGL0H05313g, CAGL0H05687g, CAGL0H05731g, CAGL0H06193g, CAGL0H06919g, CAGL0H07051g,
CAGL0H07117g, CAGL0H07469g, CAGL0H07557g, CAGL0H07733g, CAGL0H08195g, CAGL0H08888g, CAGL0H09042g, CAGL0H09130g, CAGL0H09746g, CAGL0H10516g, CAGL0I00858g, CAGL0I01034g, CAGL0I01364g, CAGL0I01848g, CAGL0I02156g, CAGL0I02772g, CAGL0I03432g, CAGL0I04004g, CAGL0I04136g, CAGL0I04510g, CAGL0I04642g, CAGL0I04774g, CAGL0I05654g, CAGL0I06226g, CAGL0I06446g,
CAGL0I07249g, CAGL0I07601g, CAGL0I08591g, CAGL0I08745g, CAGL0I09174g, CAGL0I09680g, CAGL0I10538g, CAGL0I10989g, CAGL0J00165g, CAGL0J00517g, CAGL0J00627g, CAGL0J00671g, CAGL0J00803g, ABF1, CAGL0J01870g, CAGL0J02134g, CAGL0J02332g, CAGL0J03146g, CAGL0J03740g, CAGL0J03894g, CAGL0J04048g, CAGL0J04444g, CAGL0J05324g, CAGL0J05544g, CAGL0J06842g,
CAGL0J06974g, CAGL0J06996g, CAGL0J07018g, MED16, CAGL0J07678g, CAGL0J07920g, CAGL0J08030g, CAGL0J08349g, CAGL0J08569g, CAGL0J08635g, PMT2, CAGL0J08888g, CAGL0J09416g, CAGL0J10296g, CAGL0J11000g, CAGL0J11044g, CAGL0J11396g, CAGL0J11704g, CAGL0K00297g, CAGL0K00583g, CAGL0K00935g, CAGL0K01045g, CAGL0K01067g, CAGL0K01837g, CAGL0K02145g,
CAGL0K02321g, CAGL0K02717g, CAGL0K02761g, CAGL0K03025g, CAGL0K03531g, CAGL0K03663g, CAGL0K03707g, CAGL0K04675g, CAGL0K05071g, ATH1, CAGL0K05247g, CAGL0K05995g, CAGL0K06149g, CAGL0K06479g, CAGL0K06567g, CAGL0K06765g, CAGL0K07117g, CAGL0K07678g, CAGL0K08250g, CAGL0K08272g, CAGL0K08338g, CAGL0K08558g, HAP4, CAGL0K08976g, CAGL0K08998g,
CAGL0K09108g, CAGL0K09570g, CAGL0K09834g, CAGL0K10142g, CAGL0K11572g, CAGL0K11902g, CAGL0K12188g, CAGL0K12408g, CAGL0K12606g, CAGL0K12738g, CAGL0L00385g, CAGL0L00715g, CAGL0L01507g, CAGL0L01551g, DCW1, CAGL0L01947g, CAGL0L02101g, CAGL0L02387g, CAGL0L03113g, CAGL0L03135g, CAGL0L03542g, CAGL0L04180g, CAGL0L04202g, CAGL0L05324g, CAGL0L05676g,
CAGL0L06358g, CAGL0L06688g, CAGL0L06776g, CAGL0L06820g, CAGL0L07480g, CAGL0L08162g, CAGL0L08822g, CAGL0L08866g, CAGL0L09152g, CAGL0L10186g, CAGL0L11154g, CAGL0L11308g, CAGL0L11330g, CAGL0L11946g, CAGL0L12144g, DIG1, CAGL0L13046g, CAGL0L13068g, NDT80, CAGL0L13134g, CAGL0M00220g, CAGL0M01562g, CAGL0M01980g, CAGL0M02255g, CAGL0M02497g,
CAGL0M02959g, CAGL0M03047g, CAGL0M03201g, CAGL0M03465g, CAGL0M03839g, CAGL0M04125g, CAGL0M04235g, CAGL0M04631g, CAGL0M05357g, CAGL0M05577g, CAGL0M06545g, CAGL0M06809g, CAGL0M07722g, CAGL0M08206g, CAGL0M08294g, CAGL0M08448g, CAGL0M08712g, CAGL0M09361g, CAGL0M09427g, CAGL0M09889g, CAGL0M09955g, CAGL0M10021g, CAGL0M10417g, CAGL0M10681g, CAGL0M11066g,
CAGL0M11330g, CAGL0M12012g, CAGL0M12166g, CAGL0M12342g, CAGL0M12683g, CAGL0M13167g, CAGL0M13673g, CAGL0M14091g, CPR1, CRZ1, EFT2, ENA1, EPA1, EPA22, EST2, FEN1, FES1, FKS2, FLR1, FRS1, GAS1, GAS4, GRE2(A), HPT1, HSC82,
HSP78, KAR2, LSC2, MDH1, MNN11, PDR1, PEX22, PHO91, POM152, PST1, PWP5, PYC1, RCN2, RGT1, RHO1, RIB7, RPB2, RPN4, RPS12, RTA1, SNF3, SRO7, SSA1, SSE1, STB5,
STV1, UTR2, VIP1, VMA1, VPS27, VRG4, YDJ1, YOR1, YPS1, YPS6, YPS9, CAGL0D06732g, CAGL0H00132g

Microarray analysis - WT vs TF Deletion (indirect evidence; PMID 22690377). Strain CBS138. Condition: Strains were grown overnight at 24°C in YPD. Genes negatively regulated (301):
AED2, AIP1, ALA1, AWP4, AWP9, BCY1, BMT2, BUD5, CAGL0A00319g, CAGL0A00363g, CAGL0A00737g, CAGL0A00847g, CAGL0A01133g, CAGL0A01177g, CAGL0A02574g, CAGL0A02728g, CAGL0A03564g, CAGL0A03630g, CAGL0A04631g, CAGL0B01617g, CAGL0B01903g, CAGL0B03927g, CAGL0B04411g, CAGL0B04499g, CAGL0C00231g,
CAGL0C00429g, CAGL0C01177g, CAGL0C01529g, CAGL0C01771g, CAGL0C01815g, CAGL0C01925g, CAGL0C02079g, CAGL0C03201g, CAGL0C04389g, CAGL0C04785g, CAGL0D00242g, CAGL0D00946g, CAGL0D01452g, CAGL0D01826g, CAGL0D01892g, CAGL0D02046g, CAGL0D03608g, CAGL0D04004g, CAGL0D04026g, CAGL0D04070g, CAGL0D04686g, CAGL0D05588g, CAGL0D05676g, CAGL0D05742g, CAGL0D06380g,
CAGL0D06556g, CAGL0E00187g, CAGL0E02101g, MDM12, CAGL0E02519g, CAGL0E02607g, CAGL0E03432g, CAGL0E03850g, CAGL0E04686g, CAGL0E05610g, CAGL0E05962g, CAGL0E06336g, CAGL0E06424g, CAGL0E06512g, CAGL0F00319g, CAGL0F00583g, CAGL0F00759g, CAGL0F01221g, CAGL0F02299g, CAGL0F02849g, CAGL0F02893g, CAGL0F02915g, CAGL0F03971g, CAGL0F05577g, CAGL0F05731g,
CAGL0F06127g, CAGL0F06149g, CAGL0F06435g, CAGL0F06765g, CAGL0F06853g, CAGL0F06919g, CAGL0F07425g, CAGL0F07645g, CAGL0F09075g, CAGL0F09273g, CAGL0G01606g, CAGL0G02233g, PDC5, CAGL0G03113g, CAGL0G03333g, CAGL0G03377g, CAGL0G03465g, CAGL0G03553g, CAGL0G04961g, CAGL0G06930g, CAGL0G07359g, CAGL0G07579g, CAGL0G07623g, CAGL0G08800g, CAGL0G08888g,
CAGL0G09537g, CAGL0G09867g, CAGL0G10021g, CAGL0H00825g, CAGL0H01243g, CAGL0H02079g, CAGL0H02233g, CAGL0H02585g, CAGL0H02673g, CAGL0H02893g, CAGL0H03047g, CAGL0H03949g, YCP4, CAGL0H04455g, CAGL0H04499g, CAGL0H04785g, CAGL0H05071g, CAGL0H05753g, CAGL0H05819g, CAGL0H05907g, CAGL0H05929g, CAGL0H06435g, CAGL0H06809g, CAGL0H06897g, CAGL0H07227g,
CAGL0H07315g, KRE2, CAGL0H07447g, RTT106, CAGL0H08371g, CAGL0H08481g, CAGL0H09526g, CAGL0H09658g, HHF3, CAGL0H10054g, CAGL0I00462g, CAGL0I00924g, CAGL0I01936g, CAGL0I02002g, CAGL0I02288g, CAGL0I02354g, CAGL0I02530g, CAGL0I03674g, CAGL0I04400g, CAGL0I04884g, CAGL0I06424g, CAGL0I06534g, CAGL0I06809g, CAGL0I07183g, CAGL0I07777g,
CAGL0I08041g, CAGL0I09328g, CAGL0I09768g, CAGL0I09900g, CAGL0I09988g, CAGL0J00913g, CAGL0J02222g, CAGL0J02420g, CAGL0J03300g, CAGL0J03938g, CAGL0J03960g, CAGL0J04510g, CAGL0J04862g, CAGL0J05038g, CAGL0J05214g, CAGL0J05258g, CAGL0J05280g, CAGL0J05302g, CAGL0J05808g, CAGL0J06006g, CAGL0J06138g, CAGL0J06204g, CAGL0J06468g, CAGL0J06710g, CAGL0J06908g,
CAGL0J07172g, CAGL0J07414g, CAGL0J07590g, CAGL0J07722g, RAD50, CAGL0J08206g, CAGL0J08910g, CAGL0J09526g, CAGL0J09790g, CAGL0J10758g, CAGL0J11176g, CAGL0J11242g, CAGL0J11264g, CAGL0K01199g, CAGL0K01353g, CAGL0K01947g, CAGL0K02409g, CAGL0K02563g, CAGL0K02783g, DID4, CAGL0K03113g, CAGL0K03289g, CAGL0K03575g, CAGL0K03729g, CAGL0K04059g,
CAGL0K04125g, CAGL0K04785g, CAGL0K04829g, CAGL0K04895g, CAGL0K05225g, CAGL0K06215g, CAGL0K06501g, CAGL0K07007g, CAGL0K07337g, CAGL0K07612g, AAT1, CAGL0K09306g, CAGL0K09482g, CAGL0K09746g, CAGL0K10516g, CAGL0K10604g, CAGL0K10648g, CAGL0K10758g, CAGL0K11660g, CAGL0K11682g, CAGL0K12672g, CAGL0L00473g, CAGL0L00539g, CAGL0L01639g, CAGL0L02277g,
CAGL0L02343g, CAGL0L02673g, CAGL0L02761g, CAGL0L03069g, CAGL0L03179g, RKI1, CAGL0L03872g, CAGL0L03938g, CAGL0L04840g, CAGL0L05390g, CAGL0L05412g, CAGL0L06116g, CAGL0L08228g, CAGL0L08910g, CAGL0L09735g, CAGL0L09823g, CAGL0L10208g, CAGL0L10230g, CAGL0L10692g, CAGL0L10934g, CAGL0L11088g, CAGL0L11374g, CAGL0L12452g, CAGL0L12826g, CAGL0M00308g,
CAGL0M00528g, CAGL0M01078g, CAGL0M01122g, CAGL0M03113g, CAGL0M03157g, CAGL0M03641g, CAGL0M03773g, CAGL0M03971g, CAGL0M04389g, CAGL0M04521g, CAGL0M04587g, ALG2, CAGL0M06633g, HHF2, CAGL0M06699g, SOL2, CAGL0M07073g, CAGL0M07854g, CAGL0M08228g, CAGL0M08338g, CAGL0M08932g, CAGL0M09185g, CAGL0M09493g, CAGL0M09515g, CAGL0M09669g,
CAGL0M10912g, CAGL0M11792g, CAGL0M13035g, CAGL0M13607g, CAGL0M13959g, CHS3B, CST6, EPA23, GSH1, GSH2, HAP5, HEM2, IPP1, MCX1, MFalpha, MT-IIB, MTLalpha2, NIT3, NUF2, PHM4, RFM1, SMD2, STR3, TPI1, UPC2A,
CAGL0J00110g
